Treg cell
Atlas of Inflammation Resolution. Organism: Homo sapiens.

Reactions and influences:
1. IL10 [nucleus] => IL10 [tregcell] (catalysed by FOXP3 [tregcell]; PMID 29236782)
2. IL10 [tregcell] => IL10 [secreted] (transport; PMID 29236782)
3. IL10 [secreted] inhibits IFNG [th1cell] (PMID 21314640)
4. IFNG [th1cell] activates th1 response [th1cell] (PMID 21314640)
5. IL2RG [nucleus] => IL2RA [tregcell] (catalysed by FOXP3 [tregcell], STAT5A [tregcell]; PMID 31024554, 18510923)
6. TGFB1 [dc/nkt/macrophage/cd4+tcell] => TGFB1 [secreted] (transport; PMID 16551245)
7. TGFB1 [secreted] activates treg response [tregcell] (PMID 29236782, 2068080)
8. TGFB1 [secreted] activates treg response
9. FOXP3 [nucleus] => FOXP3 [tregcell] (catalysed by SMAD2:SMAD3:SMAD4 [tregcell], STAT5A [tregcell]; PMID 30864147)
10. FOXP3 [tregcell] activates treg response [tregcell] (PMID 29236782)
11. FOXP3 [tregcell] inhibits RORC [th17cell] (PMID 18434325, 19439651)
12. TGFB1 [nucleus] => TGFB1 [tregcell] (catalysed by FOXP3 [tregcell]; PMID 29236782)
13. EBI3 [nucleus] => EBI3 [tregcell] (catalysed by FOXP3 [tregcell]; PMID 29236782)
14. IL2RB [nucleus] => IL2RB [tregcell] (catalysed by FOXP3 [tregcell], STAT5A [tregcell]; PMID 31024554, 18510923)
15. IL2RA [nucleus] => IL2RG [tregcell] (catalysed by FOXP3 [tregcell], STAT5A [tregcell]; PMID 31024554, 18510923)
16. IL12A [nucleus] => IL12A [tregcell] (transport; catalysed by FOXP3 [tregcell]; PMID 29236782)
17. RORC [th17cell] activates IL21 [th17cell] (PMID 17581537)
18. RORC [th17cell] activates IL17 [th17cell] (PMID 23021777)
19. RORC [th17cell] activates th17 response [th17cell] (PMID 19499530)
20. IL21 [th17cell] activates t-helper 17 type immune response [th17cell] (PMID 19076351)
21. IL21 [th17cell] activates th17 response [th17cell] (PMID 17581537)
22. IL17 [th17cell] activates pro-inflammatory mediators [th17cell]
23. IL17 [th17cell] activates neurotphils and monocytes chemotaxis [th17cell] (PMID 22566565, 20228199)
24. TGFB1 [tregcell] => TGFB1 [secreted] (transport; PMID 29236782)
25. IL2 [dc/nkt/macrophage/cd4+tcell] => IL2 [secreted] (transport; PMID 15034008)
26. IL35 [tregcell] => IL35 [secreted] (transport; PMID 29236782)
27. IL35 [itreg35cells] => IL35 [secreted] (transport; PMID 22306691)
28. IL2:IL2 receptor [cytosol] activates IL2:IL2RA:IL2RB:IL2RG [tregcell] (PMID 30864147, 29445371)
29. IL2:IL2RA:IL2RB:IL2RG [tregcell] activates receptor signaling pathway via jak-stat [tregcell] (PMID 30864147)
30. TGFB1:TGFBR1 [cytosol] activates TGFB1:TGFBR1 [tregcell] (PMID 30864147, 29445371)
31. TGFB1:TGFBR1 [tregcell] activates SMAD2:SMAD3 [tregcell] (PMID 30864147, 29445371)
32. SMAD2:SMAD3:SMAD4 [cytosol] activates SMAD2:SMAD3:SMAD4 [tregcell] (PMID 30864147, 29445371)
33. IL35:IL35 receptor [cytosol] activates IL35 receptor [itreg35cells] (PMID 20680806)
34. IL35 receptor [itreg35cells] activates receptor signaling pathway via jak-stat [itreg35cells] (PMID 22306691)
35. receptor signaling pathway via jak-stat [itreg35cells] activates STAT1 [itreg35cells] (PMID 22306691)
36. receptor signaling pathway via jak-stat [itreg35cells] activates STAT4 [itreg35cells] (PMID 22306691)
37. STAT1 [itreg35cells] activates EBI3 [itreg35cells] (PMID 29236782, 22306691)
38. STAT1 [itreg35cells] activates IL12A [itreg35cells] (PMID 29236782, 22306691)
39. STAT4 [itreg35cells] activates EBI3 [itreg35cells] (PMID 29236782, 22306691)
40. STAT4 [itreg35cells] activates IL12A [itreg35cells] (PMID 29236782, 22306691)
41. IL10:IL35 [cytosol] activates th2 response [th2cell] (PMID 28316998, 26234373, 28831210)
42. IL10:IL35 [cytosol] activates th1 response [th1cell] (PMID 28316998, 26234373, 28831210)
43. IL10:IL35 [cytosol] activates th17 response [th17cell] (PMID 28316998, 26234373, 28831210)
44. IL10:IL10R [cytosol] activates IL10R [th2cell] (PMID 27166557)
45. IL10R [th2cell] activates GZMB [th2cell] (PMID 27166557)
46. GZMB [th2cell] inhibits th2 response [th2cell] (PMID 27166557)

Genes: IL2, IL12A, IFNG, IL10, TGFB1, IL2RG, IL21, RORC, FOXP3, STAT5A, TGFBR1, SMAD4, SMAD2, SMAD3, EBI3, IL12RB2, IL6ST, STAT1, STAT4, GZMB, IL10RA, IL10RB

Outcomes and processes: th2 response, th1 response, treg response, receptor signaling pathway via jak-stat, th17 response, pro-inflammatory mediators, neurotphils and monocytes chemotaxis, t-helper 17 type immune response